RHEA:54864: sulcatone + NADPH + O2 + H(+) = 4-methylpent-3-en-1-yl acetate + NADP(+) + H2O

Left side:
- sulcatone: CHEBI:16310; formula C8H14O, charge 0; SMILES CC(=O)CCC=C(C)C
- NADPH [NADPH(4−)]: CHEBI:57783; formula C21H26N7O17P3, charge -4; SMILES NC(=O)C1=CN([C@@H]2O[C@H](COP(=O)([O-])OP(=O)([O-])OC[C@H]3O[C@@H](n4cnc5c(N)ncnc54)[C@H](OP(=O)([O-])[O-])[C@@H]3O)[C@@H](O)[C@H]2O)C=CC1
- O2 [dioxygen]: CHEBI:15379; formula O2, charge 0; SMILES O=O
- H(+) [hydron]: CHEBI:15378; formula H, charge 1; SMILES [H+]
Right side:
- 4-methylpent-3-en-1-yl acetate: CHEBI:138373; formula C8H14O2, charge 0; SMILES CC(=O)OCCC=C(C)C
- NADP(+) [NADP(3−)]: CHEBI:58349; formula C21H25N7O17P3, charge -3; SMILES NC(=O)c1ccc[n+]([C@@H]2O[C@H](COP(=O)([O-])OP(=O)([O-])OC[C@H]3O[C@@H](n4cnc5c(N)ncnc54)[C@H](OP(=O)([O-])[O-])[C@@H]3O)[C@@H](O)[C@H]2O)c1
- H2O [water]: CHEBI:15377; formula H2O, charge 0; SMILES O
Reaction SMILES (left to right): CC(=O)CCC=C(C)C.NC(=O)C1=CN([C@@H]2O[C@H](COP(=O)([O-])OP(=O)([O-])OC[C@H]3O[C@@H](N4C=NC5=C4N=CN=C5N)[C@H](OP(=O)([O-])[O-])[C@@H]3O)[C@@H](O)[C@H]2O)C=CC1.O=O.[H+]>>CC(=O)OCCC=C(C)C.NC(=O)C1=CC=C[N+]([C@@H]2O[C@H](COP(=O)([O-])OP(=O)([O-])OC[C@H]3O[C@@H](N4C=NC5=C4N=CN=C5N)[C@H](OP(=O)([O-])[O-])[C@@H]3O)[C@@H](O)[C@H]2O)=C1.[H]O[H]
Status: approved, chemically balanced.

Enzymes curated in Swiss-Prot (5 proteins, 5 organisms):
- Homo sapiens (Human): FMO5, Flavin-containing monooxygenase 5 (P49326; physiological direction left-to-right; experimental; PMID:26771671)
- Cavia porcellus (Guinea pig): FMO5, Flavin-containing monooxygenase 5 (P49109; physiological direction left-to-right; by similarity)
- Mus musculus (Mouse): Fmo5, Flavin-containing monooxygenase 5 (P97872; physiological direction left-to-right; by similarity)
- Oryctolagus cuniculus (Rabbit): FMO5, Flavin-containing monooxygenase 5 (Q04799; physiological direction left-to-right; by similarity)
- Rattus norvegicus (Rat): Fmo5, Flavin-containing monooxygenase 5 (Q8K4C0; physiological direction left-to-right; by similarity)

Literature: PMID:26771671
